Ribose-5-phosphate isomerase (Solyc09g059720.1, UniProt K4CTQ6)

Organism: not recorded

Reactions catalysed
D-Ribose 5-phosphate <=> D-Ribulose 5-phosphate